Pathway figure: Overview of biosynthesis pathway for recombinant HA production in E
Paper: Biotechnological production of hyaluronic acid: a mini review. Jun Hui Sze, et al. 3 Biotech. 2016 Jun;6(1):67. PMC4754297, F5

Caption: Overview of biosynthesis pathway for recombinant HA production in E. coli. In order to complete the HA biosynthetic pathway in the E. coli, expression of kfiD and pmHAS genes along with supplementation of glucosamine (with glucose) into the culture media are needed to allow the bacteria to produce HA (Mao et al. )
